Spina bifida aperta of cervical spine
Organism: Homo sapiens
Source: DisGeNet, disease

Members (6):
- FUZ, MTHFD1, MTHFR, TBXT, VANGL1, VANGL2